Repurposing nirogacestat, a gamma secretase enzyme inhibitor in desmoid tumors
Repurposing nirogacestat, a gamma secretase enzyme inhibitor in desmoid tumors. Ghazal Tansir, et al. Future Oncol. 2025 Sep 1;21(23). PMC12490388, F1

A mechanistic overview of Wnt/β-catenin pathway working in cross-talk with notch signaling pathway involved in desmoid tumor

Possible Homo sapiens genes, matched automatically to the figure's text: LRP6, LRP5, GSK3B, APC, CTNNB1, MSC, FAP, JAG1, PSEN2, PSEN1, CD44, MT-CO2, MMP2, HEY1
